tuba8l3 (ZFIN:ZDB-GENE-040801-77)
Organism: Danio rerio
Type: Gene Ontology causal activity model

Annotated activities:
- tuba8l3 acts causally upstream of or within myelination [mutant phenotype: PMID 20692250]
- tuba8l3 acts causally upstream of or within glial cell development [mutant phenotype: PMID 20692250]